Reaction: 11-cis-Retinal <=> Iodopsin
KEGG reaction R03836

## Equation
11-cis-Retinal <=> Iodopsin

## Compounds
  11-cis-Retinal (C02110, C20H28O)
  Iodopsin (C05917, C20H28R)

## Substrate-product pairs
  11-cis-Retinal / Iodopsin (RC01826)

## Pathways
  Retinol metabolism (map00830)

## Comment
  incomplete reaction
